Kinetic measurements of one enzymatic reaction
Bacillus subtilis: Acting on carbon-nitrogen bonds, other than peptide bonds (EC 3.5).
  forward direction; recombinant; pH 7.1, 30 °C; Vmax 8.333e-06 mol s^-1 g^-1, Km(Fructosevaline 6-phosphate) 5e-05 M, concentration(unknown compound) 0.003 to 0.065 mg/ml, kcat/Km(Fructosevaline 6-phosphate) 6500 M^-1 s^-1
Also curated for: Bacillus subtilis EC 3.5 Acting on carbon-nitrogen bonds, other than peptide bonds (PMID 15556630); Escherichia coli EC 3.5 Acting on carbon-nitrogen bonds, other than peptide bonds (PMID 15556630).

Reaction: H2O + Fructosevaline 6-phosphate <-> Glucose 6-phosphate + Valine (SABIO-RK)